Reaction: 2 5'-deoxyadenosine + Lipoyl-ACP + 2 L-methionine = 2 S-adenosyl-L-methionine + 2 Sulfur donor + Octanoyl-ACP
Not balanced or not checked.
Compounds:
- 5'-deoxyadenosine (MNXM1103313; chebi:17319), C10H13N5O3, charge 0, SMILES C[C@H]1O[C@@H](N2C=NC3=C2N=CN=C3N)[C@H](O)[C@@H]1O
- Lipoyl-ACP (MNXM732087; seedM:cpd14956)
- L-methionine (MNXM738804; chebi:57844), C5H11NO2S, charge 0, SMILES CSCC[C@H]([NH3+])C(=O)[O-]
- S-adenosyl-L-methionine (MNXM1363767; chebi:59789), C15H23N6O5S, charge 1, SMILES C[S+](CC[C@H]([NH3+])C(=O)[O-])C[C@H]1O[C@@H](N2C=NC3=C2N=CN=C3N)[C@H](O)[C@@H]1O
- Sulfur donor (MNXM4111; chebi:80867)
- Octanoyl-ACP (MNXM728540; seedM:cpd11470)

The same reaction in each source database:
- ModelSEED: 2 S-Adenosyl-L-methionine + Octanoyl-ACP + 2 S-donor = 2 L-Methionine + 2 5'-Deoxyadenosine + Lipoyl-ACP

Names: octanoyl-[acp]:sulfur sulfurtransferase

Source identifiers: ModelSEED rxn39857
MetaNetX MNXR183219
